Organism: Kluyveromyces lactis (strain ATCC 8585 / CBS 2359 / DSM 70799 / NBRC 1267 / NRRL Y-1140 / WM37) (Yeast) (Candida sphaerica)

Sub-pathway: L-alpha-aminoadipate from 2-oxoglutarate
Step 3 of 5: Homoaconitase, mitochondrial, gene LYS4 (KLLA0C15125g), UniProt Q6CT61, EC 4.2.1.36
  (2R,3S)-homoisocitrate = cis-homoaconitate + H2O [RHEA:15485]
  Cofactors: [4Fe-4S] cluster
  Location: Mitochondrion

Pathway: L-lysine biosynthesis via AAA pathway (amino-acid biosynthesis) in Kluyveromyces lactis (strain ATCC 8585 / CBS 2359 / DSM 70799 / NBRC 1267 / NRRL Y-1140 / WM37) (Yeast) (Candida sphaerica).
